Pathway figure: Current Review in Basic Science: Animal Models of Focal Cortical Dysplasia and Epilepsy
Paper: Current Review in Basic Science: Animal Models of Focal Cortical Dysplasia and Epilepsy. Lena H. Nguyen, et al. Epilepsy Curr. 2022 Jul-Aug;22(4):234-240. PMC9483763, F1
Possible Homo sapiens genes, matched automatically to the figure's text: TSC1, TSC2, RHEB, PTEN, PDK1, DEPDC5, NPRL3, NPRL2

Caption: Animal models of focal cortical dysplasia (FCD) targeting the mTORC1 signaling pathway. The mTORC1 signaling pathway is a key regulator of neuron growth and development. Mutations in genes encoding regulators of the mTORC1 pathway, including MTOR, PIK3CA, PTEN, TSC1, TSC2, RHEB, DEPDC5, NPRL2, and NPRL3 have been identified as a cause of FCD type II. Based on this, many animal models of FCD type II have been developed by genetically targeting various components of the mTORC1 pathway, either through genetic engineering (transgenic mice) or in utero electroporation. Transgenic mice result in diffuse malformation while in utero electroporation-based models result in focal malformation. Both models recapitulate key phenotypes associated with FCD type II, including cortical disorganization, neuronal misplacement, presence of enlarged dysmorphic neurons, and spontaneous seizures.
